ASA1 (SGD:S000006289)
GO-CAM causal activity model. Organism: Saccharomyces cerevisiae S288C.

Annotated activities:
- ASA1 has protein-folding chaperone binding; input CPX-1814; part of protein stabilization (part of positive regulation of mitotic DNA damage checkpoint) [PMID 28827813]